# yabM to yabR operon

Organism: Bacillus subtilis 168
Source: SubtiWiki

Genes in order:
1. yabM (BSU_00570): unknown
2. yabN (BSU_00580): unknown
3. yabO
4. yabP (BSU_00600): unknown
5. yabQ (BSU_00610)
6. divIC (BSU_00620): cell-division protein, member of the divisome
7. yabR (BSU_00630): unknown

Sigma factor: sigD, sigE, sigM, sigW, sigX
